Subunit: FKBP1A
Organism: Homo sapiens

Complexes listed under this subunit:
- FKBP1A, MAPRE1 [PDB; PDB:9co5]
- TGFBR1 x4, FKBP1A x4 [PDB; PDB:1b6c]
- FKBP1A x4, CEP250 x4 [PDB; PDB:6oqa]
- FKBP1A x2 [PDB; PDB:1eym, PDB:8chl, PDB:1bl4, PDB:1qpl, PDB:8x6p, PDB:1a7x, PDB:1d6o, PDB:1fki]
- A0A8V8TRG9, FKBP1A [PDB; PDB:8jd0, PDB:8jcw, PDB:8jcx, PDB:8jcy, PDB:8jd2, PDB:8jcz, PDB:8jd4, PDB:8jd1]